Pathway figure: Metabolic pathway scheme of differential endogenous metabolites
Paper: Immune Regulatory and Underlying Mechanisms of Polysaccharides from Aronia melanocarpa Fruit by Integrated Analysis of Multiple Endogenous Metabolism. Jinxu Dong, et al. Molecules. 2026 Apr;31(7). PMC13074254, F7
Possible Homo sapiens genes, matched automatically to the figure's text: WARS1, F2, ATIC, APRT, MFAP1, IMPA1, BRAP, EMP2

Caption: The metabolic pathway scheme of differential endogenous metabolites. The metabolites are identified with a grey-shaded square frame
